morin (part 2 of 2)
Rattus norvegicus, Comparative Toxicogenomics Database, MeSH C008548

- morin inhibits the reaction [Freund's Adjuvant results in increased expression of PTGS2 protein] (PMID 25698669)
- morin promotes the reaction [Indomethacin inhibits the reaction [Freund's Adjuvant results in increased expression of PTGS2 protein]] (PMID 25698669)
- Indomethacin promotes the reaction [morin inhibits the reaction [Freund's Adjuvant results in increased expression of RELA protein]] (PMID 25698669)
- [morin co-treated with Indomethacin] inhibits the reaction [Freund's Adjuvant results in increased expression of RELA mRNA] (PMID 25698669)
- morin inhibits the reaction [[bisphenol S co-treated with diethyl phthalate] results in increased expression of RELA protein] (PMID 35900689)
- morin inhibits the reaction [Diethylnitrosamine results in increased expression of RELA mRNA] (PMID 19539802)
- morin inhibits the reaction [Diethylnitrosamine results in increased expression of RELA protein] (PMID 19539802)
- morin inhibits the reaction [Diethylnitrosamine results in increased localization of RELA protein] (PMID 19539802)
- morin inhibits the reaction [Excitatory Amino Acid Agonists affects the localization of and results in increased activity of RELA protein] (PMID 19201465)
- morin inhibits the reaction [Freund's Adjuvant results in increased expression of RELA mRNA] (PMID 25698669)
- morin inhibits the reaction [Freund's Adjuvant results in increased expression of RELA protein] (PMID 25698669)
- morin promotes the reaction [Indomethacin inhibits the reaction [Freund's Adjuvant results in increased expression of RELA protein]] (PMID 25698669)
- [morin results in decreased activity of SLC16A1 protein] which results in decreased uptake of Sodium Oxybate (PMID 17108059)
- morin inhibits the reaction [[bisphenol S co-treated with diethyl phthalate] results in decreased activity of SOD1 protein] (PMID 35900689)
- morin inhibits the reaction [titanium dioxide results in decreased expression of STAR mRNA] (PMID 28844848)
- morin inhibits the reaction [Dimethylnitrosamine results in increased expression of TGFB1 mRNA] (PMID 18629640)
- morin inhibits the reaction [Dimethylnitrosamine results in increased expression of TGFB1 protein] (PMID 18629640)
- [Indomethacin co-treated with morin] inhibits the reaction [Freund's Adjuvant results in increased expression of TNF mRNA] (PMID 25698669)
- Indomethacin promotes the reaction [morin inhibits the reaction [Freund's Adjuvant results in increased expression of TNF protein]] (PMID 25698669)
- morin analog inhibits the reaction [[Streptozocin co-treated with Dietary Fats] results in increased expression of TNF protein] (PMID 24854284)
- morin inhibits the reaction [[bisphenol S co-treated with diethyl phthalate] results in increased expression of TNF mRNA] (PMID 35900689)
- morin inhibits the reaction [Cadmium results in increased expression of TNF protein] (PMID 38238535)
- morin inhibits the reaction [Doxorubicin results in increased expression of TNF protein] (PMID 31100273)
- morin inhibits the reaction [Freund's Adjuvant results in increased expression of TNF mRNA] (PMID 25698669)
- morin inhibits the reaction [Freund's Adjuvant results in increased expression of TNF protein] (PMID 25698669)
- morin inhibits the reaction [Ifosfamide results in increased expression of TNF protein] (PMID 31722249)
- morin inhibits the reaction [titanium dioxide results in increased expression of TNF protein] (PMID 28844848)
- morin promotes the reaction [Indomethacin inhibits the reaction [Freund's Adjuvant results in increased expression of TNF protein]] (PMID 25698669)
- [morin co-treated with Indomethacin] inhibits the reaction [Freund's Adjuvant results in increased expression of TNFSF11 mRNA] (PMID 25698669)
- morin inhibits the reaction [Freund's Adjuvant results in increased expression of TNFSF11 mRNA] (PMID 25698669)
- morin inhibits the reaction [Ifosfamide results in increased expression of TP53 protein] (PMID 31722249)
- [1,2-Dimethylhydrazine co-treated with morin] results in increased expression of TXNRD1 mRNA (PMID 32028820)
- [1,2-Dimethylhydrazine co-treated with morin] results in increased expression of UGT1A5 mRNA (PMID 32028820)
- Indomethacin promotes the reaction [morin inhibits the reaction [Freund's Adjuvant results in increased expression of VEGFA protein]] (PMID 25698669)
- morin inhibits the reaction [[bisphenol S co-treated with diethyl phthalate] results in increased expression of VEGFA mRNA] (PMID 35900689)
- morin inhibits the reaction [Freund's Adjuvant results in increased expression of VEGFA protein] (PMID 25698669)
- morin promotes the reaction [Indomethacin inhibits the reaction [Freund's Adjuvant results in increased expression of VEGFA protein]] (PMID 25698669)
- morin inhibits the reaction [Cadmium results in increased splicing of XBP1 mRNA] (PMID 38238535)

Effects on cell and tissue processes:
- morin inhibits the reaction [Cadmium results in increased alkaline phosphatase activity], in Serum (PMID 38238535)
- morin inhibits the reaction [1,2-Dimethylhydrazine results in increased angiogenesis], in Colon (PMID 32028820)
- morin inhibits the reaction [Streptozocin results in increased apoptotic chromosome condensation], in Cerebral Cortex, Purkinje Cells (PMID 35414346)
- morin inhibits the reaction [[bisphenol S co-treated with diethyl phthalate] results in increased arginase activity], in Heart (PMID 35900689)
- morin inhibits the reaction [Ifosfamide results in increased carbonate dehydratase activity], in Brain (PMID 31722249)
- morin inhibits the reaction [Cadmium results in decreased catalase activity], in Liver (PMID 38238535)
- morin inhibits the reaction [[Cadmium results in decreased catalase activity] which results in decreased activity of CAT protein], in Liver (PMID 38238535)
- morin inhibits the reaction [Acetaminophen results in increased cell death], in Kidney Tubules, Proximal, Cell Line (PMID 26767949)
- morin analog results in increased cell population proliferation, in Osteoblasts, Cell Line (PMID 24125835)
- morin inhibits the reaction [Doxorubicin results in increased creatine biosynthetic process], in Serum (PMID 31100273)
- morin inhibits the reaction [Acetaminophen results in decreased cytochrome-c oxidase activity], in Kidney Tubules, Proximal, Cell Line (PMID 26767949)
- morin inhibits the reaction [[Cadmium results in increased detection of oxidative stress] which results in decreased abundance of Glutathione], in Liver (PMID 38238535)
- morin inhibits the reaction [[Cadmium results in increased detection of oxidative stress] which results in increased abundance of Malondialdehyde], in Liver (PMID 38238535)
- morin inhibits the reaction [titanium dioxide results in increased estrogen biosynthetic process], in Serum (PMID 28844848)
- Indomethacin promotes the reaction [morin inhibits the reaction [Freund's Adjuvant results in decreased glutathione biosynthetic process]], in Joints (PMID 25698669)
- morin affects the reaction [titanium dioxide affects glutathione biosynthetic process], in Testis (PMID 28844848)
- morin analog inhibits the reaction [[Streptozocin co-treated with Dietary Fats] results in decreased glutathione biosynthetic process], in Plasma (PMID 24854284)
- morin inhibits the reaction [Acetaminophen results in decreased glutathione biosynthetic process], in Kidney Tubules, Proximal, Cell Line (PMID 26767949)
- morin inhibits the reaction [Doxorubicin results in decreased glutathione biosynthetic process], in Liver (PMID 31100273)
- morin inhibits the reaction [Doxorubicin results in decreased glutathione biosynthetic process], in Kidney (PMID 31100273)
- morin inhibits the reaction [Freund's Adjuvant results in decreased glutathione biosynthetic process], in Joints (PMID 25698669)
- morin inhibits the reaction [[Ifosfamide affects glutathione biosynthetic process] which results in decreased abundance of Glutathione], in Brain (PMID 31722249)
- morin inhibits the reaction [titanium dioxide results in decreased glutathione biosynthetic process], in Prostate (PMID 28844848)
- morin promotes the reaction [Indomethacin inhibits the reaction [Freund's Adjuvant results in decreased glutathione biosynthetic process]], in Joints (PMID 25698669)
- morin inhibits the reaction [[Streptozocin affects glutathione metabolic process] which results in decreased abundance of Glutathione], in Brain (PMID 35414346)
- Indomethacin promotes the reaction [morin inhibits the reaction [Freund's Adjuvant results in decreased glutathione peroxidase activity]], in Joints (PMID 25698669)
- morin analog inhibits the reaction [[Streptozocin co-treated with Dietary Fats] results in decreased glutathione peroxidase activity], in Serum (PMID 24854284)
- morin inhibits the reaction [Cadmium results in decreased glutathione peroxidase activity], in Liver (PMID 38238535)
- morin inhibits the reaction [Doxorubicin results in decreased glutathione peroxidase activity], in Liver (PMID 31100273)
- morin inhibits the reaction [Doxorubicin results in decreased glutathione peroxidase activity], in Kidney (PMID 31100273)
- morin inhibits the reaction [Freund's Adjuvant results in decreased glutathione peroxidase activity], in Joints (PMID 25698669)
- morin inhibits the reaction [Ifosfamide results in decreased glutathione peroxidase activity], in Brain (PMID 31722249)
- morin inhibits the reaction [Streptozocin results in decreased glutathione peroxidase activity], in Brain (PMID 35414346)
- morin promotes the reaction [Indomethacin inhibits the reaction [Freund's Adjuvant results in decreased glutathione peroxidase activity]], in Joints (PMID 25698669)
- morin inhibits the reaction [Cadmium results in decreased lactate dehydrogenase activity], in Serum (PMID 38238535)
- morin inhibits the reaction [[Cadmium results in increased L-alanine:2-oxoglutarate aminotransferase activity] which results in increased activity of GPT protein], in Serum (PMID 38238535)
- morin inhibits the reaction [Cadmium results in decreased L-aspartate:2-oxoglutarate aminotransferase activity], in Serum (PMID 38238535)
- morin inhibits the reaction [Doxorubicin results in increased L-aspartate:2-oxoglutarate aminotransferase activity], in Liver (PMID 31100273)
- morin inhibits the reaction [Doxorubicin results in increased leukocyte migration involved in inflammatory response], in Liver (PMID 31100273)
- [Indomethacin co-treated with morin] inhibits the reaction [Freund's Adjuvant results in increased lipid catabolic process], in Joints (PMID 25698669)
- morin inhibits the reaction [Doxorubicin results in increased lipid catabolic process], in Liver (PMID 31100273)
- morin inhibits the reaction [Doxorubicin results in increased lipid catabolic process], in Kidney (PMID 31100273)
- morin inhibits the reaction [Freund's Adjuvant results in increased lipid catabolic process], in Joints (PMID 25698669)
- morin inhibits the reaction [[Ifosfamide affects lipid catabolic process] which results in increased abundance of Malondialdehyde], in Brain (PMID 31722249)
- morin inhibits the reaction [titanium dioxide results in increased lipid catabolic process], in Prostate (PMID 28844848)
- morin inhibits the reaction [[Streptozocin affects lipid oxidation] which results in increased abundance of Thiobarbituric Acid Reactive Substances], in Brain (PMID 35414346)
- morin inhibits the reaction [Acetaminophen results in decreased mitochondrial electron transport, succinate to ubiquinone], in Kidney Tubules, Proximal, Cell Line (PMID 26767949)
- morin inhibits the reaction [Doxorubicin results in increased necrotic cell death], in Liver (PMID 31100273)
- morin inhibits the reaction [Doxorubicin results in increased necrotic cell death], in Kidney (PMID 31100273)
- morin inhibits the reaction [[bisphenol S co-treated with diethyl phthalate] results in increased negative regulation of glutathione biosynthetic process], in Heart (PMID 35900689)
- [Indomethacin co-treated with morin] inhibits the reaction [Freund's Adjuvant results in increased nitric oxide biosynthetic process], in Joints (PMID 25698669)
- morin inhibits the reaction [Freund's Adjuvant results in increased nitric oxide biosynthetic process], in Joints (PMID 25698669)
- morin inhibits the reaction [[bisphenol S co-treated with diethyl phthalate] results in increased positive regulation of apoptotic DNA fragmentation], in Heart (PMID 35900689)
- morin inhibits the reaction [[bisphenol S co-treated with diethyl phthalate] results in increased positive regulation of hydrogen peroxide biosynthetic process], in Heart (PMID 35900689)
- morin inhibits the reaction [[bisphenol S co-treated with diethyl phthalate] results in increased positive regulation of lipid catabolic process], in Heart (PMID 35900689)
- morin inhibits the reaction [[bisphenol S co-treated with diethyl phthalate] results in increased positive regulation of protein oxidation], in Heart (PMID 35900689)
- morin inhibits the reaction [titanium dioxide results in increased protein-glutamine gamma-glutamyltransferase activity], in Testis (PMID 28844848)
- morin inhibits the reaction [Streptozocin results in increased protein oxidation], in Brain (PMID 35414346)
- morin results in decreased proton-transporting ATPase activity, rotational mechanism, in Brain, Mitochondria (PMID 10882397)
- morin inhibits the reaction [Acetaminophen results in increased reactive oxygen species biosynthetic process], in Kidney Tubules, Proximal, Cell Line (PMID 26767949)
- morin analog results in decreased reactive oxygen species metabolic process, in Osteoblasts, Cell Line (PMID 24125835)
- morin inhibits the reaction [Acetaminophen affects regulation of mitochondrial membrane potential], in Kidney Tubules, Proximal, Cell Line (PMID 26767949)
- morin inhibits the reaction [Acetaminophen results in increased release of cytochrome c from mitochondria], in Kidney (PMID 26767949)
- morin inhibits the reaction [Acetaminophen results in increased superoxide anion generation], in Kidney Tubules, Proximal, Cell Line (PMID 26767949)
- [Indomethacin co-treated with morin] inhibits the reaction [Freund's Adjuvant results in decreased superoxide dismutase activity], in Joints (PMID 25698669)
- morin analog inhibits the reaction [[Streptozocin co-treated with Dietary Fats] results in decreased superoxide dismutase activity], in Serum (PMID 24854284)
- morin inhibits the reaction [Acetaminophen results in decreased superoxide dismutase activity], in Kidney (PMID 26767949)
- morin inhibits the reaction [Cadmium results in decreased superoxide dismutase activity], in Liver (PMID 38238535)
- morin inhibits the reaction [Doxorubicin results in decreased superoxide dismutase activity], in Liver (PMID 31100273)
- morin inhibits the reaction [Doxorubicin results in decreased superoxide dismutase activity], in Kidney (PMID 31100273)
- morin inhibits the reaction [Freund's Adjuvant results in decreased superoxide dismutase activity], in Joints (PMID 25698669)
- morin inhibits the reaction [Ifosfamide results in decreased superoxide dismutase activity], in Brain (PMID 31722249)
- morin inhibits the reaction [Streptozocin results in decreased superoxide dismutase activity], in Brain (PMID 35414346)
- morin inhibits the reaction [titanium dioxide results in decreased testosterone biosynthetic process], in Serum (PMID 28844848)
- morin inhibits the reaction [Doxorubicin results in increased urea cycle], in Serum (PMID 31100273)
